Target: SKA3
Organism: Homo sapiens
Identifier: Q8IX90
Protein name: Spindle and kinetochore-associated protein 3

Regulation collected from pathway and interaction resources:
CDK1 (Cyclin-dependent kinase 1) activates SKA3 [PhosphoSite, REACH, SIGNOR; PMID 28479321, 32491969, 33106477, 29971233]
AURKB (Aurora kinase B) activates SKA3 [RLIMS-P, SIGNOR, iPTMnet; PMID 22371557]
MYC (Myc proto-oncogene protein) activates SKA3 [SPIKE; PMID 17093053]
E2F4 (Transcription factor E2F4) regulates transcription of SKA3 [HTRIdb; PMID 17531812]
Phosphorylation at Ser159 by AURKB [RLIMS-P, SIGNOR; PMID 22371557]
Phosphorylation at Thr203 by CDK1 [PhosphoSite]
Phosphorylation at Thr217 by CDK1 [PhosphoSite]
Phosphorylation at Ser283 by CDK1 [PhosphoSite]
Phosphorylation at Thr291 by CDK1 [PhosphoSite]
Phosphorylation at Thr358 by CDK1 [PhosphoSite, REACH, SIGNOR; PMID 28479321, 29971233]
Phosphorylation at Thr360 by CDK1 [PhosphoSite, REACH, SIGNOR; PMID 28479321, 29971233]
Binding partners, no direction known: NOL4 [HINT, HuRI; PMID 33961781]; SKA1 [HINT, HuRI, IntAct; PMID 19360002, 22483620, 26496610, 33961781, 31515488, 32296183]

Intercellular roles and location: intracellular